Organism: Burkholderia mallei (strain NCTC 10247)

Sub-pathway: 5-formamido-1-(5-phospho-D-ribosyl)imidazole-4-carboxamide from 5-amino-1-(5-phospho-D-ribosyl)imidazole-4-carboxamide (10-formyl THF route)
Step 1 of 1: Bifunctional purine biosynthesis protein PurH, gene purH (BMA10247_2535), UniProt A3MP76, EC 2.1.2.3, 3.5.4.10
  (6R)-10-formyltetrahydrofolate + 5-amino-1-(5-phospho-beta-D-ribosyl)imidazole-4-carboxamide = 5-formamido-1-(5-phospho-D-ribosyl)imidazole-4-carboxamide + (6S)-5,6,7,8-tetrahydrofolate [RHEA:22192]
  IMP + H2O = 5-formamido-1-(5-phospho-D-ribosyl)imidazole-4-carboxamide [RHEA:18445]
  Evidence for the pathway: by sequence model

Sub-pathway: IMP from 5-formamido-1-(5-phospho-D-ribosyl)imidazole-4-carboxamide
Step 1 of 1: Bifunctional purine biosynthesis protein PurH, gene purH (BMA10247_2535), UniProt A3MP76, EC 2.1.2.3, 3.5.4.10
  (6R)-10-formyltetrahydrofolate + 5-amino-1-(5-phospho-beta-D-ribosyl)imidazole-4-carboxamide = 5-formamido-1-(5-phospho-D-ribosyl)imidazole-4-carboxamide + (6S)-5,6,7,8-tetrahydrofolate [RHEA:22192]
  IMP + H2O = 5-formamido-1-(5-phospho-D-ribosyl)imidazole-4-carboxamide [RHEA:18445]
  Evidence for the pathway: by sequence model

Sub-pathway: N(2)-formyl-N(1)-(5-phospho-D-ribosyl)glycinamide from N(1)-(5-phospho-D-ribosyl)glycinamide (formate route)
Step 1 of 1: Formate-dependent phosphoribosylglycinamide formyltransferase, gene purT (BMA10247_0318), UniProt A3MI07, EC 6.3.1.21
  N(1)-(5-phospho-beta-D-ribosyl)glycinamide + formate + ATP => N(2)-formyl-N(1)-(5-phospho-beta-D-ribosyl)glycinamide + ADP + phosphate + H(+) [RHEA:24829]
  Evidence for the pathway: by sequence model

Sub-pathway: 5-amino-1-(5-phospho-D-ribosyl)imidazole from N(2)-formyl-N(1)-(5-phospho-D-ribosyl)glycinamide
Step 2 of 2: Phosphoribosylformylglycinamidine cyclo-ligase, gene purM (BMA10247_2195), UniProt A3MN88, EC 6.3.3.1
  2-formamido-N(1)-(5-O-phospho-beta-D-ribosyl)acetamidine + ATP = 5-amino-1-(5-phospho-beta-D-ribosyl)imidazole + ADP + phosphate + H(+) [RHEA:23032]
  Location: Cytoplasm
  Evidence for the pathway: by sequence model

Pathway: IMP biosynthesis via de novo pathway (purine metabolism) in Burkholderia mallei (strain NCTC 10247).
